# Lerociclib (USAN)
KEGG drug D11455

## Properties
* Formula: C26H34N8O
* Exact mass: 474.2856
* Mol weight: 474.60

## Efficacy
* Antineoplastic, Cyclin-dependent kinase (CDK) inhibitor

## Targets
* CDK4/6

## Pathways of the targets
* Cell cycle (hsa04110)
* p53 signaling pathway (hsa04115)
* PI3K-Akt signaling pathway (hsa04151)
* Pathways in cancer (hsa05200)

## Class
* Antineoplastic
* DG03138  CDK inhibitor

## Classification
* Drug groups > Antineoplastic > DG03138  CDK inhibitor
* Target-based classification of drugs > Protein kinases > Serine/threonine kinases > CMGC group > CDK4/6

## Comment
* Treatment of CDK 4/6 dependent tumors

## Cross-references
* CAS: 1628256-23-4
* PubChem: 384585432
